A compound

[Properties]
  Formula: C10H10O5
  Exact mass: 210.0528
  Mol weight: 210.18

[Reactions]
  2 2-Acetylphloroglucinol <=> this compound + Phloroglucinol (R12087, EC 2.3.1.272)
  this compound + H2O <=> 2-Acetylphloroglucinol + Acetate (R12392, EC 3.7.1.24)

The compound described above: 2,4-Diacetylphloroglucinol
KEGG compound C21896
